KLHL2 (kelch-like 2, Mayven (Drosophila))
Signalling relations curated in SPIKE. Organism: Homo sapiens.

Interacts with: KLHL12 (IP) [PMID 16189514, 16713569]; KPNA6 (IP) [PMID 16713569]; CXXC1 (IP) [PMID 16713569]